One subsystem of Escherichia coli str. B substr. BL21(DE3) (BioModels MODEL2408040002), a genome-scale metabolic model of Escherichia coli: 2 reactions and 5 genes.
The model assigns no subsystems; reactions are grouped by the KEGG pathway of their KEGG reaction, so a group may be only a fragment of its pathway.

reaction | equation | compartment | EC | gene rule | PMID
Phenylalanine transaminase | 2-Oxoglutarate + L-Phenylalanine <=> L-Glutamate + Phenylpyruvate | cytosol | 2.6.1.1, 2.6.1.42, 2.6.1.5, 2.6.1.57, 2.6.1.58, 2.6.1.9 | aspC or tyrB or ilvE | -
Lysine decarboxylase | H+ + L-Lysine => 1,5-Diaminopentane + CO2 | cytosol | 4.1.1.18 | ldcC or cadA | -

Subsystem: Tropane, piperidine and pyridine alkaloid biosynthesis